Organism: Mus musculus

Ligands in cell-cell communication lists:
1. Apoo (MICOS complex subunit Mic26): listed by LIANA mouse consensus
2. Il1f10 (Interleukin-1 family member 10): listed by LIANA mouse consensus

Receptor: Il1rapl2
Protein name: X-linked interleukin-1 receptor accessory protein-like 2